A biosynthetic gene cluster
Organism: Burkholderia gladioli (NCBI taxon 28095)
Biosynthetic class: NRPS, Type I
Locus: UZVS01000001.1, positions 2686084-2721317. Evidence linking the locus to the compound: Knock-out studies; Enzymatic assays
Annotation: completeness unknown, quality questionable, entry retired (Missing gene annotations).

Assembly line
Modules named Unk have no recorded position, so they may be out of order or listed twice.
Module Unk01 on BolO (NRPS type1): adenylation selecting aspartic acid branched [Structure-based inference; Feeding study]
Module Unk02 on BolH (NRPS type1): adenylation selecting serine [Structure-based inference [PMID 32780452]]
Module Unk03 on BolH (NRPS type1): adenylation selecting isoleucine, valine [Structure-based inference [PMID 32780452]]
Module Unk04 on BolH (NRPS type1): adenylation selecting homoserine [Structure-based inference [PMID 32780452]]
Module Unk05 on BolH (NRPS type1): adenylation selecting serine [Structure-based inference [PMID 32780452]]

References: PMID 32780452, doi:10.1002/anie.202009110

This cluster makes bolagladin A, bolagladin B (MIBiG BGC0002335).

Compounds
- bolagladin A: SMILES COC(CCCC/C=C\CCCCCCC/C=C\C(=O)N/C=C/C(=O)N[C@H]1COC(=O)[C@H](CO)NC(=O)[C@H](CCO)NC(=O)[C@@H](C(C)C)NC1=O)(CC(=O)O)C(=O)O; database ids npatlas:NPA033055
- bolagladin B: SMILES CC[C@@H](C)[C@H]1NC(=O)[C@@H](NC(=O)/C=C/NC(=O)/C=C\CCCCCCC/C=C\CCCCC(CC(=O)O)(OC)C(=O)O)COC(=O)[C@H](CO)NC(=O)[C@H](CCO)NC1=O; database ids npatlas:NPA033056